One subsystem of iIS312, a genome-scale metabolic model of Trypanosoma cruzi Dm28c: 14 reactions.

1. CO2 peroxisomal transport
   CO2 [cytosol] ⇌ CO2 [peroxisome/glyoxysome]

2. Cytoplasm2glycosome,dhap,glyc3p
   Dihydroxyacetone phosphate [peroxisome/glyoxysome] + Glycerol 3-phosphate [cytosol] ⇌ Dihydroxyacetone phosphate [cytosol] + Glycerol 3-phosphate [peroxisome/glyoxysome]

3. Cytoplasm2glycosome,pep
   Phosphoenolpyruvate [cytosol] ⇌ Phosphoenolpyruvate [peroxisome/glyoxysome]

4. 3-Phospho-D-glycerate transport, glycosome to cytosol
   3-Phospho-D-glycerate [peroxisome/glyoxysome] → 3-Phospho-D-glycerate [cytosol]

5. Pyruvate transport out of peroxisome into the cytosol
   Pyruvate [peroxisome/glyoxysome] → Pyruvate [cytosol]

6. H2O transport  peroxisomal
   H2O [cytosol] ⇌ H2O [peroxisome/glyoxysome]

7. Succinate transporter, peroxisome
   Succinate [peroxisome/glyoxysome] → Succinate [cytosol]

8. Phosphate transporter, peroxisome
   Phosphate [cytosol] ⇌ Phosphate [peroxisome/glyoxysome]

9. H transporter, peroxisome
   H+ [cytosol] ⇌ H+ [peroxisome/glyoxysome]

10. Cytoplasm2glycosome,glyc
   Glycerol [cytosol] ⇌ Glycerol [peroxisome/glyoxysome]

11. Cytoplasm2glycosome,glucose
   B DASH D DASH glucose c [cytosol] ⇌ B DASH D DASH glucose c [peroxisome/glyoxysome]

12. Cytoplasm2glycosome,13dpg
   3-Phospho-D-glyceroyl phosphate [peroxisome/glyoxysome] → 3-Phospho-D-glyceroyl phosphate [cytosol]

13. Transport reaction for malate
   L-Malate [peroxisome/glyoxysome] ⇌ L-Malate [cytosol]

14. Cytoplasm2glycosome,glucose
   A DASH D DASH glucose c [cytosol] ⇌ A DASH D DASH glucose c [peroxisome/glyoxysome]

Subsystem: Transport, Glycosomal